# Galactocerebrosidase (Galactosylceramidase, Galc, UniProt Q5YKG1)

Organism: not recorded

## Reactions catalysed
Galactosylceramide (d18:1/16:0) => Ceramide (d18:1/18:0)